Pathway: L-histidine biosynthesis
Organism: Salmonella enteritidis PT4 (strain P125109)

Class: Amino-acid biosynthesis

Sub-pathway: L-histidine from 5-phospho-alpha-D-ribose 1-diphosphate
Step 1 of 9: ATP phosphoribosyltransferase, gene hisG (SEN2070), UniProt B5QZL1, EC 2.4.2.17
  1-(5-phospho-beta-D-ribosyl)-ATP + diphosphate = 5-phospho-alpha-D-ribose 1-diphosphate + ATP [RHEA:18473]
  Cofactors: Mg(2+)
  Regulation: Feedback inhibited by histidine.
  Location: Cytoplasm
  Function: Catalyzes the condensation of ATP and 5-phosphoribose 1-diphosphate to form N'-(5'-phosphoribosyl)-ATP (PR-ATP). Has a crucial role in the pathway because the rate of histidine biosynthesis seems to be controlled primarily by regulation of HisG enzymatic activity.
  Evidence for the pathway: by sequence model
Step 4 of 9: 1-(5-phosphoribosyl)-5-[(5-phosphoribosylamino)methylideneamino] imidazole-4-carboxamide isomerase, gene hisA (SEN2075), UniProt B5QZL6, EC 5.3.1.16
  1-(5-phospho-beta-D-ribosyl)-5-[(5-phospho-beta-D-ribosylamino)methylideneamino]imidazole-4-carboxamide = 5-[(5-phospho-1-deoxy-D-ribulos-1-ylimino)methylamino]-1-(5-phospho-beta-D-ribosyl)imidazole-4-carboxamide [RHEA:15469]
  Location: Cytoplasm
  Evidence for the pathway: by sequence model
Step 5 of 9: Imidazole glycerol phosphate synthase subunit HisF, gene hisF (SEN2076), UniProt B5QZL7, EC 4.3.2.10
  5-[(5-phospho-1-deoxy-D-ribulos-1-ylimino)methylamino]-1-(5-phospho-beta-D-ribosyl)imidazole-4-carboxamide + L-glutamine = D-erythro-1-(imidazol-4-yl)glycerol 3-phosphate + 5-amino-1-(5-phospho-beta-D-ribosyl)imidazole-4-carboxamide + L-glutamate + H(+) [RHEA:24793]
  Location: Cytoplasm
  Function: IGPS catalyzes the conversion of PRFAR and glutamine to IGP, AICAR and glutamate. The HisF subunit catalyzes the cyclization activity that produces IGP and AICAR from PRFAR using the ammonia provided by the HisH subunit.
  Evidence for the pathway: by sequence model
Step 7 of 9: Histidinol-phosphate aminotransferase, gene hisC (SEN2072), UniProt B5QZL3, EC 2.6.1.9
  L-histidinol phosphate + 2-oxoglutarate = 3-(imidazol-4-yl)-2-oxopropyl phosphate + L-glutamate [RHEA:23744]
  Cofactors: pyridoxal 5'-phosphate
  Evidence for the pathway: by sequence model
